2,2',4,5'-tetrabromodiphenyl ether
Larus argentatus, Comparative Toxicogenomics Database, MeSH C572625

2,2',4,5'-tetrabromodiphenyl ether metabolite binds to protein:
- TTR (PMID 29283575)

Interactions in context:
- 2,2',4,5'-tetrabromodiphenyl ether analog inhibits the reaction [Thyroxine binds to ALB protein] (PMID 20039755)
- 2,2',4,5'-tetrabromodiphenyl ether analog inhibits the reaction [Triiodothyronine binds to ALB protein] (PMID 20039755)
- 2,2',4,5'-tetrabromodiphenyl ether analog inhibits the reaction [Thyroxine binds to TTR protein] (PMID 20039755)
- 2,2',4,5'-tetrabromodiphenyl ether analog inhibits the reaction [Triiodothyronine binds to TTR protein] (PMID 20039755)
